Transcription factor: Snai1 (snail family zinc finger 1)
Organism: Mus musculus
Source: TRRUST v2
Content: regulatory links found by sentence-based text mining and checked by hand

Activated targets (6):
- Mir290a (microRNA 290a): PMID 25240402
- Id1 (inhibitor of DNA binding 1, HLH protein): PMID 17490644
- Mir295 (microRNA 295): PMID 25240402
- Lin28a (lin-28 homolog A): PMID 25240402
- Mmp2 (matrix metallopeptidase 2): PMID 16826572
- Mmp15 (matrix metallopeptidase 15): PMID 21920357

Repressed targets (15):
- Cdx2 (caudal type homeobox 2): PMID 17599044
- Cldn3 (claudin 3): PMID 19597490
- Col2a1 (collagen, type II, alpha 1): PMID 12917416
- Ctnnb1 (catenin beta 1): PMID 15790452
- Cxadr (coxsackie virus and adenovirus receptor): PMID 19597490
- Hnf4a (hepatic nuclear factor 4, alpha): PMID 16826572
- Itgb4 (integrin beta 4): PMID 23878399
- Llgl2 (LLGL2 scribble cell polarity complex component): PMID 22580609
- Ocln (occludin): PMID 15790452, 19597490
- Phgdh (3-phosphoglycerate dehydrogenase): PMID 16818638
- Ptgs2 (prostaglandin-endoperoxide synthase 2): PMID 23994020
- Runx2 (runt related transcription factor 2): PMID 20215006
- Thbd (thrombomodulin): PMID 20713448
- Tjp1 (tight junction protein 1): PMID 15790452
- Trp53 (transformation related protein 53): PMID 19107228

Targets reported both ways (1):
- Cdh1 (cadherin 1): PMID 12161443, 10655586, 14673164, 15790452, 16617148, 17082242, 17297467, 17655524, 18507000, 18519590, 18618014, 18794357 and 8 more

Targets, direction not stated (7):
- Fn1 (fibronectin 1): PMID 22223884
- Kit (Kit proto-oncogene receptor tyrosine kinase): PMID 25504116
- Nanog (Nanog homeobox): PMID 25504116
- Nr5a2 (nuclear receptor subfamily 5, group A, member 2): PMID 25504116
- Snai1 (snail family zinc finger 1): PMID 16617148
- Tcl1 (T cell lymphoma breakpoint 1): PMID 25504116
- Tfcp2l1 (transcription factor CP2-like 1): PMID 25504116
